Pathway figure: Simplified diagram of the signaling pathway leading to heme oxygenase-1 (HO-1) expression
Paper: Potential Role of Phenolic Extracts of Mentha in Managing Oxidative Stress and Alzheimer’s Disease. Doaa M. Hanafy, et al. Antioxidants (Basel). 2020 Jul;9(7):631. PMC7402171, F3
Text mining of the figure suggests these Homo sapiens genes: AIMP2, CRK, MAPK14, MAPK1, GRAP2, AHSA1, POLDIP2, MAPK11, MAPK12, MAPK13, MAPK8, MAPK9, MAPK10, EPHB2, MAPK3, GABPA, NFE2L2, KEAP1, AKT1, AKT2, AKT3, HMOX1

Caption: A simplified diagram of the signaling pathway leading to heme oxygenase-1 (HO-1) expression. Akt (protein kinase B); ERK (extracellular signal-regulated kinases); JNK (c-Jun NH2-terminal kinases); Keap-1 (kelch-like ECH-associated protein-1); Nrf2 (nuclear factor (erythroid-derived 2)-like 2); PI3K (phosphatidylinositol 3-kinase); ROS (reactive oxygen species); → (activation); ⊸ (inhibition). Compounds in yellow boxes are inhibitors.
